Pathway figure: Endocrine therapy resistance: what we know and future directions
Paper: Endocrine therapy resistance: what we know and future directions. David Musheyev, et al. Explor Target Antitumor Ther. 2022;3(4):480-496. PMC9446423, F2
Automatic matches of the figure's words to Homo sapiens gene names (unchecked): SP1, ETS1, ELK1, TSC2, TSC1

Caption: Cross-talk between MAPK and mTOR signaling pathways. Schematic representation of MAPK and mTOR signaling pathways upon growth factor activation. Arrows represent activation, while t-shaped lines represent inhibition. Black lines depict signaling within a pathway. Red lines depict crosstalk between signaling pathways. TSC1/2: tuberous sclerosis 1/2; 4EBP1: eukaryotic translation initiation factor 4E-binding protein 1; P: phosphorylation; pS6: phosphorylated S6; GDP: guanosine diphosphate; GTP: guanosine triphosphate
